Drug group: Hydroxocobalamin
KEGG drug group DG00175

Members
* D01027  Hydroxocobalamin (JAN/USP/INN)  <US>
* D02707  Hydroxocobalamin acetate (JP18)  <JP/US>
* D04929  Hydroxocobalamin hydrochloride (JAN)

Comment
* ATC code: B03BA03 V03AB33
